A KEGG ortholog group

## Reactions catalysed
Protopanaxadiol + [Reduced NADPH---hemoprotein reductase] + Oxygen <=> Protopanaxatriol + [Oxidized NADPH---hemoprotein reductase] + H2O (R10591)

## Pathways
Biosynthesis of various plant secondary metabolites (map00999)
Biosynthesis of secondary metabolites (map01110)

## Functional classification
KEGG Orthology (KO) > Brite Hierarchies > Protein families: metabolism > Cytochrome P450
Enzymes > 1. Oxidoreductases > 1.14  Acting on paired donors, with incorporation or reduction of molecular oxygen > 1.14.14  With reduced flavin or flavoprotein as one donor, and incorporation of one atom of oxygen into the other donor > 1.14.14.121  this ortholog
Cytochrome P450 > Cytochrome P450, plant type > CYP716 family

This ortholog is protopanaxadiol 6-hydroxylase.
KEGG ortholog K20546
Symbol: CYP716A53
EC: 1.14.14.121

## References
Han JY et al. Cytochrome P450 CYP716A53v2 catalyzes the formation of protopanaxatriol from protopanaxadiol during ginsenoside biosynthesis in Panax ginseng. Plant Cell Physiol 53:1535-45 (2012) doi:10.1093/pcp/pcs106
